MNXR150480: cyclic bis(3->5')diguanylate 3-guanylylhydrolase

Reaction: H(+) (MNXM1) + 5'-phosphoguanylyl(3'->5')guanosine (MNXM4772) = 3',3'-c-di-GMP (MNXM731193) + H2O (WATER)
Mass and charge balanced.
Compounds:
- H(+) (MNXM1; mnx:PROTON), H, charge 1, SMILES [H+]
- 5'-phosphoguanylyl(3'->5')guanosine (MNXM4772; chebi:58754), C20H23N10O15P2, charge -3, SMILES NC1=NC2=C(N=CN2[C@@H]2O[C@H](COP(=O)([O-])O[C@H]3[C@@H](O)[C@H](N4C=NC5=C4N=C(N)NC5=O)O[C@@H]3COP(=O)([O-])[O-])[C@@H](O)[C@H]2O)C(=O)N1
- 3',3'-c-di-GMP (MNXM731193; chebi:58805), C20H22N10O14P2, charge -2, SMILES NC1=NC2=C(N=CN2[C@@H]2O[C@@H]3COP(=O)([O-])O[C@H]4[C@@H](O)[C@H](N5C=NC6=C5N=C(N)NC6=O)O[C@@H]4COP(=O)([O-])O[C@H]3[C@H]2O)C(=O)N1
- H2O (WATER; mnx:WATER), H2O, charge 0, SMILES [H]O[H]
EC numbers: 3.1.4.52 (cyclic-guanylate-specific phosphodiesterase)

The same reaction in each source database:
- KEGG R08991 (cyclic bis(3->5')diguanylate 3-guanylylhydrolase): 3',5'-Cyclic diGMP + H2O <=> 5'-Phosphoguanylyl(3'->5')guanosine
- MetaCyc RXN0-4181: cyclic di-3',5'-guanylate + H2O => H+ + 5'-phosphoguanylyl(3'->5')guanosine
- Rhea 24902: 3',3'-c-di-GMP + H2O = 5'-phosphoguanylyl(3'->5')guanosine + H(+)
- SABIO-RK 12889: H2O + 3',5'-Cyclic diGMP = 5'-Phosphoguanylyl(3'->5')guanosine
- ModelSEED rxn14146 (cyclic bis(3->5')diguanylate 3-guanylylhydrolase; PDEA1; R08991; VieA; c-di-GMP phosphodiesterase; c-di-GMP-specific phosphodiesterase; cyclic bis(3->5')diguanylate phosphodiesterase; cyclic-guanylate-specific phosphodiesterase; phosphodiesterase (misleading); phosphodiesterase A1): H2O + cdiGMP = H+ + 5'-Phosphoguanylyl(3'->5')guanosine
- ModelSEED rxn26073 (phosphodiesterase (misleading); PDEA1; RXN0-4181.p; VieA; c-di-GMP phosphodiesterase; c-di-GMP-specific phosphodiesterase; cyclic bis(3->5')diguanylate 3-guanylylhydrolase; cyclic bis(3->5')diguanylate phosphodiesterase; cyclic-guanylate-specific phosphodiesterase; phosphodiesterase A1): H2O + cdiGMP = H+ + 5'-Phosphoguanylyl(3'->5')guanosine
